Reaction: acetyl-CoA (MNXM1104266) + alpha-D-glucosaminide-[heparan sulfate] (MNXM18335) = N-acetyl-alpha-D-glucosaminide-[heparan sulfate] (MNXM167900) + CoA (MNXM727276)
Not balanced or not checked.

The same reaction in each source database:
- MetaCyc: acetyl-CoA + alpha-D-glucosaminide-[heparan sulfate] => N-acetyl-alpha-D-glucosaminide-[heparan sulfate] + coenzyme A
- ModelSEED: Acetyl-CoA + Heparan-sulfate-D-glucosaminides = CoA + H+ + Heparan-NAc-glucosaminide

Names: acetyl-CoA:heparan-alpha-D-glucosaminide N-acetyltransferase; 2.3.1.78-RXN.c; acetyl-CoA:alpha-glucosaminide N-acetyltransferase; heparan-alpha-glucosaminide N-acetyltransferase
EC numbers: 2.3.1.78 (heparan-alpha-glucosaminide N-acetyltransferase)
Source identifiers: MetaCyc 2.3.1.78-RXN, ModelSEED rxn17483
MetaNetX MNXR115077
